Continual efferocytosis enhanced by the AC-derived arginine and ornithine
KEGG network element N01779, Homo sapiens
Type: Reference

## Definition
Arg(lyso)+PQLC2 -> Arg(cyto) -- ARG1 -> Orn -- ODC1 -> Put -> RAC1

## Steps
(1) Arg(lyso)+PQLC2 (L-Arginine+SLC66A1) leads to Arg(cyto) (L-Arginine).
(2) Arg(cyto) is converted or moved to Orn (L-Ornithine) by ARG1.
(3) Orn is converted or moved to Put (Putrescine) by ODC1.
(4) Put activates RAC1.

## Metabolites
  L-Arginine (C00062)
  L-Ornithine (C00077)
  Putrescine (C00134)

## Genes
  SLC66A1; solute carrier family 66 member 1 (GeneID 54896)
  ARG1; arginase 1 (GeneID 383)
  ODC1; ornithine decarboxylase 1 (GeneID 4953)
  RAC1; Rac family small GTPase 1 (GeneID 5879)

## Network maps
  Efferocytosis (nt06535)

## Pathways
  Efferocytosis (hsa04148)

## References
  Yurdagul A Jr et al. Macrophage Metabolism of Apoptotic Cell-Derived Arginine Promotes Continual Efferocytosis and Resolution of Injury. Cell Metab 31:518-533.e10 (2020) PMID:32004476
  Yurdagul A Jr. Metabolic Consequences of Efferocytosis and its Impact on Atherosclerosis. Immunometabolism 3:e210017 (2021) PMID:33927896
